Curated chemical-gene interactions, Comparative Toxicogenomics Database
Organism: Homo sapiens

Interactions in context:
- the compound binds to and results in decreased activity of F10 protein (PMID 11495587)
- the compound binds to and results in decreased activity of PLAU protein (PMID 11495587)

Compound: 2-(3-bromo-2-hydroxy-5-methylphenyl)-1H-indole-5-carboxamidine (MeSH C433825)
